MNXR166159: acetyl-CoA C-acyltransferase

Reaction: acetyl-CoA + an acyl-CoA = CoA + a 3-oxoacyl-CoA
Not balanced or not checked.
Compounds:
- acetyl-CoA (MNXM1104266; chebi:57288), C23H34N7O17P3S, charge -4, SMILES CC(=O)SCCNC(=O)CCNC(=O)[C@H](O)C(C)(C)COP(=O)([O-])OP(=O)([O-])OC[C@H]1O[C@@H](N2C=NC3=C2N=CN=C3N)[C@H](O)[C@@H]1OP(=O)([O-])[O-]
- an acyl-CoA (MNXM729257; chebi:58342), C22H31N7O17P3S*, charge -4, SMILES [*]C(=O)SCCNC(=O)CCNC(=O)[C@H](O)C(C)(C)COP(=O)([O-])OP(=O)([O-])OC[C@H]1O[C@@H](N2C=NC3=C2N=CN=C3N)[C@H](O)[C@@H]1OP(=O)([O-])[O-]
- CoA (MNXM727276; chebi:57287), C21H32N7O16P3S, charge -4, SMILES CC(C)(COP(=O)([O-])OP(=O)([O-])OC[C@H]1O[C@@H](N2C=NC3=C2N=CN=C3N)[C@H](O)[C@@H]1OP(=O)([O-])[O-])[C@@H](O)C(=O)NCCC(=O)NCCS
- a 3-oxoacyl-CoA (MNXM728004; chebi:90726), C24H33N7O18P3S*, charge -4, SMILES [*]C(=O)CC(=O)SCCNC(=O)CCNC(=O)[C@H](O)C(C)(C)COP(=O)([O-])OP(=O)([O-])OC[C@H]1O[C@@H](N2C=NC3=C2N=CN=C3N)[C@H](O)[C@@H]1OP(=O)([O-])[O-]
EC numbers: 2.3.1.16 (acetyl-CoA C-acyltransferase)

The same reaction in each source database:
- Rhea 21564: an acyl-CoA + acetyl-CoA = a 3-oxoacyl-CoA + CoA
